Regulator: PKD1
Type: protein
Organism: Homo sapiens
Identifier: P98161
Protein name: Polycystin-1

Targets:
PKD1 up-regulates the activity of SIAH1 by binding. PMID 23001567
PKD1 destabilizes JADE1 by binding. PMID 23001567